Regulated entity: EEF1A:GTP:aa-tRNA
Type: complex
Organism: Homo sapiens
Identifier: SIGNOR-C493
Members: GTP, alpha-aminoacyl-tRNA, EEF1A1

Curated causal relations that act on it:
- EEF1A1 (Elongation factor 1-alpha 1) is a component of EEF1A:GTP:aa-tRNA (complex).
  Evidence (PMID 8722040; Homo sapiens): The mechanism of elongation factor Tu (EF-Tu) catalyzed aminoacyl-tRNA (aa-tRNA) binding to the A site of the ribosome was studied. Two types of complexes of EF-Tu with GTP and aa-tRNA, EF-Tu.GTP-aa-tRNA (ternary) and (EF-Tu.GTP)2.aa-tRNA (quinternary), can be formed in vitro depending on the conditions.
- GTP (small molecule) is a component of EEF1A:GTP:aa-tRNA (complex).
  Evidence (PMID 8722040; Homo sapiens): The mechanism of elongation factor Tu (EF-Tu) catalyzed aminoacyl-tRNA (aa-tRNA) binding to the A site of the ribosome was studied. Two types of complexes of EF-Tu with GTP and aa-tRNA, EF-Tu.GTP-aa-tRNA (ternary) and (EF-Tu.GTP)2.aa-tRNA (quinternary), can be formed in vitro depending on the conditions.
- alpha-aminoacyl-tRNA (small molecule) is a component of EEF1A:GTP:aa-tRNA (complex).
  Evidence (PMID 8722040; Homo sapiens): The mechanism of elongation factor Tu (EF-Tu) catalyzed aminoacyl-tRNA (aa-tRNA) binding to the A site of the ribosome was studied. Two types of complexes of EF-Tu with GTP and aa-tRNA, EF-Tu.GTP-aa-tRNA (ternary) and (EF-Tu.GTP)2.aa-tRNA (quinternary), can be formed in vitro depending on the conditions.